Regulated entity: CASP9
Type: protein
Organism: Homo sapiens
Identifier: P55211
Protein name: Caspase-9

Curated causal relations that act on it:
- 3a (ORF3a protein, Severe acute respiratory syndrome-related coronavirus) up-regulates the activity of CASP9 (indirect).
  Evidence (PMID 18632968; Homo sapiens): Thus, caspase-9 activation and cytochrome c release in cells expressing the 3a protein indicated that this viral protein also activates the intrinsic pathway of apoptosis.
- CASP8 (Caspase-8) up-regulates the activity of CASP9 (indirect).
  Evidence (PMID 10988287; in vitro): One indirect means through which caspase-8 might regulate caspase-9 activation is through a bcl-2-regulated pathway.
- Caspase 8 complex (complex: CASP8) up-regulates the activity of CASP9 (indirect).
  Evidence (PMID 10988287; in vitro): One indirect means through which caspase-8 might regulate caspase-9 activation is through a bcl-2-regulated pathway.
- DIABLO (Diablo IAP-binding mitochondrial protein) up-regulates CASP9 (indirect).
  Evidence (PMID 10929711; Homo sapiens): Smac promotes caspase-9 activation by binding to inhibitor of apoptosis proteins, iaps, and removing their inhibitory activity.
- M (Membrane protein, Severe acute respiratory syndrome-related coronavirus) up-regulates the activity of CASP9 (indirect).
  Evidence (PMID 25271362; Homo sapiens): Taken together, our results demonstrated that expression of M-protein causes activation of both caspases 8 and 9 via the PKB/Akt signalling cascades.
- MYCT1 (Myc target protein 1) up-regulates the activity of CASP9 (indirect).
  Evidence (PMID 30283340; Homo sapiens): Herein, we observed that overexpression of MYCT1 induced apoptosis in HL-60 and KG-1a cells, and upregulated Bax, downregulated Bcl-2, and enhanced cleavage of caspase-3 and -9. Similar proapoptotic role of MYCT1 was also found in the AML cell xenografts. These results suggest that MYCT1 affects AML cell apoptosis by modulating the endogenous apoptotic pathways.
- ANP32A (Acidic leucine-rich nuclear phosphoprotein 32 family member A) up-regulates the activity of CASP9 by binding.
  Evidence (PMID 12522243; Homo sapiens, HeLa cell): PHAP proteins promoted caspase-9 activation after apoptosome formation, whereas ProT negatively regulated caspase-9 activation by inhibiting apoptosome formation.
- APAF1 (Apoptotic protease-activating factor 1) up-regulates the activity of CASP9 by binding.
  Evidence (PMID 15829969; Homo sapiens): During apoptosis, Apaf-1 binds to cytochrome c and in the presence of ATP/dATP forms an apoptosome, leading to the recruitment and activation of the initiator caspase, caspase-9 .
  Evidence (PMID 9390557; Homo sapiens, HeLa cell): Caspase-9 and Apaf-1 bind to each other via their respective NH2-terminal CED-3 homologous domains in the presence of cytochrome c and dATP, an event that leads to caspase-9 activation.
- APAF1 (Apoptotic protease-activating factor 1) up-regulates CASP9 by binding.
  Evidence (PMID 9390557; Homo sapiens): During apoptosis, apaf-1 binds to cytochrome c and in the presence of atp/datp forms an apoptosome, leading to the recruitment and activation of the initiator caspase, caspase-9 .in particular, caspase-9 is recruited and activated by apaf-1 .casp9 and apaf-1 bind to each other via their respective nh2-terminal ced-3 homologous domains in the presence of cycs and datp, an event that leads to casp9 activation.
- CYCS (Cytochrome c) up-regulates the activity of CASP9 by binding.
  Evidence (PMID 9390557; Homo sapiens, HeLa cell): Caspase-9 and apaf-1 bind to each other via their respective nh2-terminal ced-3 homologous domains in the presence of cytochrome c and datp, an event that leads to caspase-9 activation.
- CASP12 (Inactive caspase-12) up-regulates CASP9 by cleavage.
  Evidence (PMID 12097332; Homo sapiens, myoblast): Caspase-12 specifically cleaves and activates procaspase-9 in cytosolic extracts. Results suggest that caspase-12 can activate caspase-9 without involvement of cytochromec.
- CASP3 (Caspase-3) up-regulates the activity of CASP9 by cleavage at Asp330 (LRTFDQLdAISSLPT).
  Evidence (PMID 15657060; Homo sapiens, U-937 cell): In turn, casp3 directs feedback cleavage of casp9 at asp-330 to generate p37 and p10 subunits.
  Evidence (PMID 14585074; Homo sapiens): Active caspase-3 itself is able to process its upstream , caspase-8 and caspase-9, establishing a self-amplifying loop of caspase activation
- Caspase 3 complex (complex: CASP3) up-regulates the activity of CASP9 by cleavage at Asp330 (LRTFDQLdAISSLPT).
  Evidence (PMID 14585074; Homo sapiens): Active caspase-3 itself is able to process its upstream , caspase-8 and caspase-9, establishing a self-amplifying loop of caspase activation
  Evidence (PMID 15657060; Homo sapiens, U-937 cell): In turn, casp3 directs feedback cleavage of casp9 at asp-330 to generate p37 and p10 subunits.
- PPP1CA (Serine/threonine-protein phosphatase PP1-alpha catalytic subunit) up-regulates the activity of CASP9 by dephosphorylation at Thr125 (PEVLRPEtPRPVDIG).
  Evidence (PMID 16888006; Homo sapiens): ERK/MAPK phosphorylates caspase-9 at Thr(125), and this phosphorylation is crucial for caspase-9 inhibition. Until now, the phosphatase responsible for Thr(125) dephosphorylation has not been described. Here, we demonstrate that in IL-2-proliferating cells, phosphorylated serine/threonine phosphatase type 1alpha (PP1alpha) associates with phosphorylated caspase-9.
- PPP1CA (Serine/threonine-protein phosphatase PP1-alpha catalytic subunit) up-regulates CASP9 by dephosphorylation at Thr125 (PEVLRPEtPRPVDIG).
  Evidence (PMID 22311969; Homo sapiens): Pp1 dephosphorylated thr125 site of caspase-9 and activated caspase-9 to mediate il-2 deprivation-induced apoptosis.
- ABL1 (Tyrosine-protein kinase ABL1) up-regulates the activity of CASP9 by phosphorylation at Tyr153 (LAYILSMePCGHCLI).
  Evidence (PMID 15657060; Homo sapiens): We show that ABL1 phosphorylates caspase-9 on Tyr-153 in vitro and in cells treated with DNA damaging agents. ! Moreover, inhibition of ABL1 with STI571 blocked DNA damage-induced autoprocessing of caspase-9 to the p35 subunit and activation of caspase-3.
- ABL1 (Tyrosine-protein kinase ABL1) up-regulates CASP9 by phosphorylation at Tyr153 (RGNADLAyILSMEPC).
  Evidence (PMID 15657060; Homo sapiens): C-abl phosphorylates casp9 on tyr-153 in vitro and in vivo in response to dna damage.The Present results demonstrate that c-abl binds directly to casp9.
- SRC (Proto-oncogene tyrosine-protein kinase Src) up-regulates the activity of CASP9 by phosphorylation at Tyr251 (LQFPGAVyGTDGCPV).
  Evidence (PMID 29844931): As a result, we established that Src was able to directly phosphorylate caspase-9 at tyrosine 251, leading to elevated caspase-9 activity.
- BCL2L1 (Bcl-2-like protein 1) down-regulates the activity of CASP9 by binding.
  Evidence (PMID 9539746; Homo sapiens): Bcl2l1 associates with casp9 and apaf-1 in mammalian cells.Bcl-XL interacts with Apaf-1 and inhibits Apaf-1-dependent caspase-9 activation
- BIRC3 (Baculoviral IAP repeat-containing protein 3) down-regulates CASP9 by binding.
  Evidence (PMID 9545235; Homo sapiens): Xiap, birc2 and birc3 were shown to bind pro-casp9. Iaps may suppress casp9 by direct auto-activation of pro-caspase-11
- BIRC5 (Baculoviral IAP repeat-containing protein 5) down-regulates CASP9 by binding.
  Evidence (PMID 11069302; Homo sapiens): Survivin (an inhibitor of apoptosis) phosphorylation on thr34 may regulate apoptosis at cell division via an interaction with caspase-9.
- CARD8 (Caspase recruitment domain-containing protein 8) down-regulates CASP9 by binding.
  Evidence (PMID 16678772; Homo sapiens): Tucan is a recently identified card-containing protein that can complex with caspase-9 and prevent cytochrome c-induced caspase activation.
- NAIP (Baculoviral IAP repeat-containing protein 1) down-regulates CASP9 by binding.
  Evidence (PMID 15280366; Homo sapiens, neuron): These results demonstrate that naip is distinct from the other iaps, both in demonstrating a ligand-dependent caspase-9 interaction and in demonstrating a distinct mechanism of inhibition.
- PTMA (Prothymosin alpha) down-regulates CASP9 by binding.
  Evidence (PMID 12522243; Homo sapiens, HeLa cell): PHAP proteins promoted caspase-9 activation after apoptosome formation, whereas ProT negatively regulated caspase-9 activation by inhibiting apoptosome formation.
- XIAP (E3 ubiquitin-protein ligase XIAP) destabilizes CASP9 by binding.
  Evidence (PMID 9545235; Homo sapiens, HEK-293 cell): IAPs block apoptotic events induced by caspase-8 and cytochrome c by direct inhibition of distinct caspasesThese findings demonstrate that IAPs can suppress different apoptotic pathways by inhibiting distinct caspases and identify pro-caspase-9 as a new target for IAP-mediated inhibition of apoptosis
  Evidence (PMID 11242052; Homo sapiens): A conserved XIAP-interaction motif in caspase-9 and Smac/DIABLO regulates caspase activity and apoptosis
  Evidence (PMID 12620238; in vitro): This paper reports the crystal structure of caspase-9 in an inhibitory complex with the third baculoviral iap repeat (bir3) of xiap at 2.4 a resolution. X-linked inhibitor-of-apoptosis protein (xiap) interacts with caspase-9 and inhibits its activity.
- AKT (protein family: AKT1, AKT2, AKT3) down-regulates the activity of CASP9 by phosphorylation at Ser196 (KLRRRFSsLHFMVEV).
  Evidence (PMID 10529400; Homo sapiens, neuron): Akt phosphorylation site found in human caspase-9 is absent in mouse caspase-9BAD phosphorylation by Akt is an essential step for growth factor-mediated inhibition of caspase activation
  Evidence (PMID 9812896; in vitro): Akt phosphorylated recombinant Casp9 in vitro on serine-196 and inhibited its protease activity.
- AKT1 (RAC-alpha serine/threonine-protein kinase) down-regulates CASP9 by phosphorylation at Ser196 (KLRRRFSsLHFMVEV).
  Evidence (PMID 15004527; Homo sapiens): Akt phosphorylated recombinant casp9 in vitro on serine-196 and inhibited its protease activity
- AKT1 (RAC-alpha serine/threonine-protein kinase) down-regulates the activity of CASP9 by phosphorylation at Ser196 (KLRRRFSsLHFMVEV).
  Evidence (PMID 10529400; Homo sapiens, neuron): Akt phosphorylation site found in human caspase-9 is absent in mouse caspase-9BAD phosphorylation by Akt is an essential step for growth factor-mediated inhibition of caspase activation
  Evidence (PMID 9812896; in vitro): Akt phosphorylated recombinant casp9 in vitro on serine-196 and inhibited its protease activity
- AKT2 (RAC-beta serine/threonine-protein kinase) down-regulates CASP9 by phosphorylation at Ser196 (KLRRRFSsLHFMVEV).
  Evidence (PMID 9812896; Homo sapiens): Akt phosphorylated recombinant casp9 in vitro on serine-196 and inhibited its protease activity
  Evidence (PMID 15004527; Homo sapiens): Akt phosphorylated recombinant casp9 in vitro on serine-196 and inhibited its protease activity
- AKT3 (RAC-gamma serine/threonine-protein kinase) down-regulates CASP9 by phosphorylation at Ser196 (KLRRRFSsLHFMVEV).
  Evidence (PMID 9812896; Homo sapiens): Akt phosphorylated recombinant casp9 in vitro on serine-196 and inhibited its protease activity
- CDK1 (Cyclin-dependent kinase 1) down-regulates CASP9 by phosphorylation at Thr125 (PEVLRPEtPRPVDIG); acting in CyclinB/CDK1.
  Evidence (PMID 16287866; Homo sapiens): Here, we show that the apoptotic initiator protease caspase-9 is regulated during the cell cycle through periodic phosphorylation at an inhibitory site, thr125. This site is phosphorylated by cdk1/cyclin b1 during mitosis and in response to microtubule poisons that arrest cells at this stage of the cell cycle.
  Evidence (PMID 17466630; Homo sapiens): Here, we show that the apoptotic initiator protease caspase-9 is regulated during the cell cycle through periodic phosphorylation at an inhibitory site, thr125. This site is phosphorylated by cdk1/cyclin b1 during mitosis and in response to microtubule poisons that arrest cells at this stage of the cell cycle.
- CyclinB/CDK1 (complex: CDK1, CCNB1) down-regulates CASP9 by phosphorylation at Thr125 (PEVLRPEtPRPVDIG).
  Evidence (PMID 17466630; Homo sapiens): Here, we show that the apoptotic initiator protease caspase-9 is regulated during the cell cycle through periodic phosphorylation at an inhibitory site, thr125. This site is phosphorylated by cdk1/cyclin b1 during mitosis and in response to microtubule poisons that arrest cells at this stage of the cell cycle.
  Evidence (PMID 16287866; Homo sapiens): Here, we show that the apoptotic initiator protease caspase-9 is regulated during the cell cycle through periodic phosphorylation at an inhibitory site, thr125. This site is phosphorylated by cdk1/cyclin b1 during mitosis and in response to microtubule poisons that arrest cells at this stage of the cell cycle.
- DYRK1A (Dual specificity tyrosine-phosphorylation-regulated kinase 1A) down-regulates the activity of CASP9 by phosphorylation at Thr125 (PEVLRPEtPRPVDIG).
  Evidence (PMID 19016842; Homo sapiens): Depletion of DYRK1A from human cells by short interfering RNA inhibits the basal phosphorylation of caspase 9 at an inhibitory site, Thr125. DYRK1A-dependent phosphorylation of Thr125 is also blocked by harmine, confirming the use of this beta-carboline alkaloid as a potent inhibitor of DYRK1A in cells. When co-expressed in cells, DYRK1A interacts with caspase 9, strongly induces Thr125 phosphorylation and inhibits caspase 9 auto-processing.
- ERK1/2 (protein family: MAPK3, MAPK1) down-regulates the activity of CASP9 by phosphorylation.
  Evidence (PMID 12792650; Homo sapiens; inferred from 70% family members): Inhibition of caspase-9 through phosphorylation at thr 125 by erk mapk
- Gbeta (protein family: GNB5, GNB3, GNB1, GNB2, GNB4) down-regulates the activity of CASP9 by phosphorylation.
  Evidence (PMID 12792650; Homo sapiens; inferred from 70% family members): Inhibition of caspase-9 through phosphorylation at thr 125 by erk mapk
- MAP2K1 (Dual specificity mitogen-activated protein kinase kinase 1) down-regulates the activity of CASP9 by phosphorylation at Thr125 (PEVLRPEtPRPVDIG).
  Evidence (PMID 12792650): Inhibition of caspase-9 through phosphorylation at Thr 125 by ERK MAPK The opposing protein kinase activity is overcome by treatment with the broad-specificity kinase inhibitor staurosporine or with inhibitors of MEK1/2
- MAP2K2 (Dual specificity mitogen-activated protein kinase kinase 2) down-regulates the activity of CASP9 by phosphorylation at Thr125 (PEVLRPEtPRPVDIG).
  Evidence (PMID 12792650): Inhibition of caspase-9 through phosphorylation at Thr 125 by ERK MAPK The opposing protein kinase activity is overcome by treatment with the broad-specificity kinase inhibitor staurosporine or with inhibitors of MEK1/2
- MAPK1 (Mitogen-activated protein kinase 1) down-regulates the activity of CASP9 by phosphorylation at Thr125 (PEVLRPEtPRPVDIG).
  Evidence (PMID 12792650; Homo sapiens): Inhibition of caspase-9 through phosphorylation at Thr 125 by ERK MAPK
  Evidence (PMID 16888006; Mus musculus, T-lymphocyte): ERK/MAPK phosphorylates caspase-9 at Thr(125), and this phosphorylation is crucial for caspase-9 inhibition
- MAPK3 (Mitogen-activated protein kinase 3) down-regulates the activity of CASP9 by phosphorylation at Thr125 (PEVLRPEtPRPVDIG).
  Evidence (PMID 12792650; Homo sapiens): Inhibition of caspase-9 through phosphorylation at thr 125 by erk mapk
- MEK1/2 (protein family: MAP2K2, MAP2K1) down-regulates the activity of CASP9 by phosphorylation.
  Evidence (PMID 12792650; inferred from 70% family members): Inhibition of caspase-9 through phosphorylation at Thr 125 by ERK MAPK The opposing protein kinase activity is overcome by treatment with the broad-specificity kinase inhibitor staurosporine or with inhibitors of MEK1/2
- PRKACA (cAMP-dependent protein kinase catalytic subunit alpha) down-regulates CASP9 by phosphorylation at Ser183 (GLRTRTGsNIDCEKL), Ser99 (NRQAAKLsKPTLENL), Ser195 (EKLRRRFsSLHFMVE).
  Evidence (PMID 15703181; Homo sapiens): We show that protein kinase a inhibits activation of caspase-9 and caspase-3 downstream of cytochrome c in xenopus egg extracts and in a human cell-free system. Protein kinase a directly phosphorylates human caspase-9 at serines 99, 183, and 195.
- PRKCZ (Protein kinase C zeta type) down-regulates CASP9 by phosphorylation at Ser144 (GDVGALEsLRGNADL).
  Evidence (PMID 16287866; Homo sapiens): Inhibitor sensitivity and interactions with caspase 9 indicate that the predominant kinase that targets ser144 is the atypical protein kinase c isoform zeta (pkczeta).
- HECTD3 (E3 ubiquitin-protein ligase HECTD3) down-regulates the activity of CASP9 by polyubiquitination.
  Evidence (PMID 28716524; Homo sapiens, KYSE-30 cell): HECTD3 binds and ubiquitinates caspase-9.HECTD3 inhibits caspase-9 oligomerization and association with Apaf-1. HECTD3 suppressing caspase-9 activation is dependent on T157 phosphorylation by ERK.